L-lysine biosynthesis via DAP pathway in Acidovorax sp. (strain JS42)

Class: Amino-acid biosynthesis

Sub-pathway: (S)-tetrahydrodipicolinate from L-aspartate
Step 3 of 4: 4-hydroxy-tetrahydrodipicolinate synthase, gene dapA (Ajs_1010), UniProt A1W4S3, EC 4.3.3.7
  L-aspartate 4-semialdehyde + pyruvate = (2S,4S)-4-hydroxy-2,3,4,5-tetrahydrodipicolinate + H2O + H(+) [RHEA:34171]
  Location: Cytoplasm
  Function: Catalyzes the condensation of (S)-aspartate-beta-semialdehyde [(S)-ASA] and pyruvate to 4-hydroxy-tetrahydrodipicolinate (HTPA).
  Evidence for the pathway: by sequence model

Sub-pathway: LL-2,6-diaminopimelate from (S)-tetrahydrodipicolinate (succinylase route)
Step 1 of 3: 2,3,4,5-tetrahydropyridine-2,6-dicarboxylate N-succinyltransferase, gene dapD (Ajs_2067), UniProt A1W7L8, EC 2.3.1.117
  (S)-2,3,4,5-tetrahydrodipicolinate + succinyl-CoA + H2O = (S)-2-succinylamino-6-oxoheptanedioate + CoA [RHEA:17325]
  Location: Cytoplasm
  Evidence for the pathway: by sequence model
Step 3 of 3: Succinyl-diaminopimelate desuccinylase, gene dapE (Ajs_2069), UniProt A1W7M0, EC 3.5.1.18
  N-succinyl-(2S,6S)-2,6-diaminopimelate + H2O = (2S,6S)-2,6-diaminopimelate + succinate [RHEA:22608]
  Cofactors: Zn(2+), Co(2+)
  Evidence for the pathway: by sequence model
